Pathway figure: Schematic illustration visualizing how our finding of the calcium-Calpain-A-Importin A3 pathway extends the current feedback cycle of TDP-43 aggregation and NCT defects during ALS pathogenesis
Paper: Cytosolic calcium regulates cytoplasmic accumulation of TDP-43 through Calpain-A and Importin α3. Jeong Hyang Park, et al. eLife. 2020;9:e60132. PMC7748415, F7

Caption: A schematic illustration visualizing how our finding of the calcium-Calpain-A-Importin α3 pathway extends the current feedback cycle of TDP-43 aggregation and NCT defects during ALS pathogenesis.
